(+)-pulegone reductase
KEGG ortholog K15092
EC: 1.3.1.81

## Reactions catalysed
  Pulegone + NADPH + H+ <=> (-)-Menthone + NADP+ (R06419)
  Pulegone + NADPH + H+ <=> (+)-Isomenthone + NADP+ (R06420)

## Pathways
  Monoterpenoid biosynthesis (map00902)
  Biosynthesis of secondary metabolites (map01110)

## Functional classification
  Enzymes > 1. Oxidoreductases > 1.3  Acting on the CH-CH group of donors > 1.3.1  With NAD+ or NADP+ as acceptor > 1.3.1.81  (+)-pulegone reductase

## Cross-references
  GO: 0052579 0052580

## References
  Ringer KL et al. Monoterpene double-bond reductases of the (-)-menthol biosynthetic pathway: isolation and characterization of cDNAs encoding (-)-isopiperitenone reductase and (+)-pulegone reductase of peppermint. Arch Biochem Biophys 418:80-92 (2003) doi:10.1016/S0003-9861(03)00390-4
